ethofenprox
Mus musculus, Comparative Toxicogenomics Database, MeSH C076840

Interactions in context:
- ethofenprox binds to and results in increased activity of NR1I2 protein (PMID 21115097)
